LldR regulon
Marinomonas sp. MWYL1, RegPrecise 3

Biological process: Lactate utilization
Effector: L-lactate
Regulator family: GntR/Others
Regulator locus tag: Mmwyl1_0071
Regulog: LldR - Oceanospirillales/Alteromonadales
Regulator type: Transcription factor
Regulation mode: repressor
Size: 2 genes in 2 operons
Method: comparative genomics reconstruction; positions are relative to the first gene's start codon

Regulated operons:
- lldR. Sites: AATTGGTAAGACCAATT at -186 (score 6.1); AATTGGTTTTACCACTT at -78 (score 5.3). Genes: lldR (Mmwyl1_0071): Lactate-responsive regulator LldR, GntR family.
- dld. Sites: AAGTGGTAAAACCAATT at -192 (score 5.4); AATTGGTCTTACCAATT at -84 (score 6.5). Genes: dld (Mmwyl1_0072): D-lactate dehydrogenase.
